Reaction: Glucuronate (MNXM1102445) + NADPH (MNXM738702) = L-gulonate (MNXM1927) + NADP(+) (MNXM5)
Not balanced or not checked.
Compounds:
- Glucuronate (MNXM1102445; sabiorkM:26257)
- NADPH (MNXM738702; chebi:57783), C21H26N7O17P3, charge -4, SMILES NC(=O)C1=CN([C@@H]2O[C@H](COP(=O)([O-])OP(=O)([O-])OC[C@H]3O[C@@H](N4C=NC5=C4N=CN=C5N)[C@H](OP(=O)([O-])[O-])[C@@H]3O)[C@@H](O)[C@H]2O)C=CC1
- L-gulonate (MNXM1927; chebi:13115), C6H11O7, charge -1, SMILES O=C([O-])[C@@H](O)[C@@H](O)[C@H](O)[C@@H](O)CO
- NADP(+) (MNXM5; chebi:58349), C21H25N7O17P3, charge -3, SMILES NC(=O)C1=CC=C[N+]([C@@H]2O[C@H](COP(=O)([O-])OP(=O)([O-])OC[C@H]3O[C@@H](N4C=NC5=C4N=CN=C5N)[C@H](OP(=O)([O-])[O-])[C@@H]3O)[C@@H](O)[C@H]2O)=C1

The same reaction in each source database:
- SABIO-RK: NADP+ + Gulonate = H+ + NADPH + Glucuronate

Names: aldose reductase
EC numbers: 1.1.1.21 (aldose reductase)
Source identifiers: SABIO-RK 11210
MetaNetX MNXR188189
